Ptprr (MGI:MGI:109559)
GO-CAM causal activity model. Organism: Mus musculus.

Annotated activities:
- Ptprr acts causally upstream of or within protein dephosphorylation [direct assay: PMID 7832766]
- Ptprr has protein tyrosine phosphatase activity [direct assay: PMID 7832766]